Fumarates
Danio rerio, Comparative Toxicogenomics Database, MeSH D005650

Interactions in context:
- SLC22A7B.3 protein binds to Fumarates (PMID 29030288)
